A compound

Properties:
- Formula: C19H32O2
- Exact mass: 292.2402
- Mol weight: 292.46

This compound is Hydroxysteroid.
KEGG compound C02159

Comment:
- Generic compound
- 16alpha-Hydroxysteroid
- 16beta-Hydroxysteroid

Cross-references:
- PubChem: 5235
- ChEBI: 35350
- NIKKAJI: J2.735.574I
